Decrease, circulating testosterone levels leads to anogenital distance (AGD), decreased
Key event relationship 3349, AOP-Wiki
Upstream event: Decrease, circulating testosterone levels
Downstream event: anogenital distance (AGD), decreased

Taxa (evidence): mammals, rat (high)
Life stages: Foetal (high)
Sex: Male (high)

Part of:
- Decreased testosterone synthesis leading to short anogenital distance (AGD) in male (mammalian) offspring (AOP 307)

Description:
This non-adjacent KER describes a fetal decrease in circulating testosterone (often measured in serum or plasma) leading to short anogenital distance (AGD) in male offspring.
In male mammals, testosterone is one of the primary hormonal drivers of male reproductive differentiation. Produced by the fetal testes, testosterone is transported through blood to the peripheral reproductive tissues to bind the androgen receptor (AR) or be converted to the higher potency androgen hormone dihydrotestosterone (Murashima et al., 2015). The androgen hormones signal through AR to program the reproductive tissue to differentiate along the male pathway. This includes elongation of the perineum, which is suggested to involve the perineal muscle complex levator ani bulbocavernous (LABC). LABC expresses AR and increases in size by androgen programming (Schwartz CL et al., 2019). The male programming of the tissue happens during fetal life in the masculinization programming window (GD 16-20 in rats, GW 8-14 in humans), when circulating testosterone levels are high (Sharpe RM, 2020; Welsh M et al., 2014). Thus, a decrease in circulating testosterone levels in this window may limit the AR signaling in the LABC, leading to less elongation of the perineum and a short AGD.

Evidence collection:
A systematic approach was used to collect evidence based on the methodology described in (Holmer et al., 2024). The evidence collection for this KER was done concurrently with the evidence collection for KER 3449 ‘decreased intratesticular testosterone leads to decreased AGD’, for which the same search string was used. See figure 1: 6ieml3mmfa_Figure_1.pdf
Search strategy
Search strings were synthesized for PubMed and Web of Science Core Collection based on the review question ‘Does decreased testosterone during fetal development lead to decreased anogenital distance in male mammals?’
Search string in PubMed: "testosterone*" AND ("anogenital distance*” OR “AGD”)
Search string in Web of Science Core Collection: "testosterone*" AND ("anogenital distance*” OR "AGD")
Title & abstract screening:
Retrieved articles were screened in the online tool RAYYAN https://www.rayyan.ai/
After removal of duplicates, the titles and abstracts of the remaining 649 articles were screened according to pre-defined inclusion and exclusion criteria:
Inclusion criteria:
- In vivo studies in male mammals where fetal testosterone is reduced and AGD is measured*
- Reviews on AGD
- Epidemiologic studies with measurement of testosterone levels and AGD as an outcome
- In vitro, ex vivo, and in vivo mechanistic studies on AGD
Exclusion criteria:
- Papers not in English
- Abstracts and other non-full text publications
*In cases where this criterion could not be determined by reading the abstract, the full texts were checked in the reference manager Zotero to determine if the testosterone levels were reduced, and when the measurements were made.
Full text review, data extraction and reliability evaluation of animal studies:
For the in vivo studies, the full text papers were reviewed using the same exclusion criteria as in the title & abstract screening, and data were extracted from the included papers into an Excel template. In parallel, methodological reliability was assessed using the online tool Science in Risk Assessment and Policy (SciRAP; http://www.scirap.org, see appendix 1: 2guzo63o2d_KER_3349_Appendix_1.pdf). Based on the SciRAP evaluations, animal studies were assigned a reliability category using the principles outlined in table 1. Studies were divided into different datasets, if multiple different chemicals, different exposure windows, or different time points of measurement of AGD were included.
Moreover, as this KER was made in parallel with several other KER for other male reproductive endpoints (nipple retention and hypospadias), eight studies retrieved in the searches for these KERs which also measured AGD, but were not detected in the search for this KER were also added, data extracted and evaluated for reliability.
The collected data was then filtered to only include data sets measuring circulating testosterone, either in plasma or serum.
Overall confidence in the collected data was assessed according to the principles outlined in table 2. Only studies in reliability categories 1 (reliable without restriction) and 2 (reliable with restriction) were used for the assessment of overall confidence in the data.
Table 1 Principles for translation SciRAP evaluations into reliability categories.
Reliability Category | Principles for Categorization
1.Reliable without restriction | SciRAP methodological quality Score > 80 and all key criteriaa are “Fulfilled” and there are no deficiencies in the non-key criteria that might affect study reliability.
2. Reliable with restriction | SciRAP methodological quality Score > 65 and one or several of the key criteria are “Partially Fulfilled” or there are minor deficiencies in the non-key criteria that might affect study reliability.
3. Not reliable | SciRAP methodological quality Score < 65 or one or several of the key criteria are “Not Fulfilled” or there are major deficiencies in the non-key criteria that affect study reliability.
4. Not assignable | Two or more of the key criteria are “Not Determined”
aKey criteria were criteria judged as specifically critical for reliability of the data for this KER and were determined a priori. The key criteria for this data collection are outlined in appendix 1.
Table 2 Principles for evaluation of overall confidence in data
Level of confidence | Principles for Categorizationa
Strong | Effects were observed in one or more studies judged as reliable without restriction or reliable with restriction; there are no conflicting results from studies judged as reliable with or without restriction. OR Effects were observed in one or more studies judged as reliable without restriction or reliable with restriction but conflicting results, i.e. no or opposite effects were observed in other studies judged as reliable with or without restriction. However, conflicts of results can be explained by differences in study design, for example different exposure periods, doses or animal species or cell models.
Moderate | Effects were observed in one or more studies judged as reliable without restriction or reliable with restriction but conflicting results, i.e., no or opposite effects were observed in other studies judged as reliable with or without restriction. Conflicts of results cannot be explained by differences in study design, for example different exposure periods, doses or animal species or cell models. Effects were observed in at least half of the studies.
Weak | Effects were observed in one or more studies judged as reliable without restriction or reliable with restriction but conflicting results, i.e., no or opposite effects were observed in other studies judged as reliable with or without restriction. Conflicts of results cannot be explained by differences in study design, for example different exposure periods, doses or animal species or cell models. Effects were observed in fewer than half of the studies. OR Effects were only observed in one or more studies judged as not reliable or not assignable.
No effect | No effects were observed in any of the studies reviewed.
a Conflicting results from studies judged as not reliable do not impact categorization.

Biological plausibility:
The biological plausibility for this KER is judged to be high given the canonical biological knowledge on normal reproductive development.
Sexual differentiation in males, including elongation (masculinization) of the perineum, is initiated and programmed in fetal life. Once the testes have formed, they start producing testosterone through the steroidogenesis pathway and secrete testosterone into circulation. Testosterone is transported in the blood either as free testosterone or bound to albumin or sex-hormone binding globulin. In peripheral tissues, testosterone can be converted to the more potent androgen hormone dihydrotestosterone (DHT) by the enzyme 5α-reductase. Both DHT and testosterone bind and activate the androgen receptor (AR) to program fetal tissues to differentiate along the male pathway, including elongation of the perineum, resulting in a longer AGD in males than in females (~twice the length in rats and humans) (Murashima et al., 2015; Trost & Mulhall, 2016; Welsh M et al., 2014)
Testosterone is produced from around GD15 in fetal rats and GW8 in humans, which is also the onset of when testosterone levels can be measured in circulation. The programming of the reproductive tissues, including masculinization of the perineum happens in the masculinization programming window (GD16-20 in rats, GW8-14 in humans) (Welsh M et al., 2014).
Given the dependency of testosterone for elongation of the perineum, either through direct AR activation or conversion to DHT, it is highly plausible that a decrease in circulating levels of testosterone will lead to a shorter AGD in males

Empirical evidence:
The empirical evidence from studies in animals for this KER is overall judged as strong.
From the data collection, ten data sets were extracted. The data sets included different stressors causing reduced fetal levels of testosterone, all in rats (table 3 and appendix 2: 99hykht8a4_KER_3349_Appendix_2.pdf). Of these ten data sets, eight showed concurrent short AGD.
Table 3 Empirical evidence for KER 3349 LOAEL: Lowest observed adverse effect level; NOAEL: No observed adverse effect level. See appendix 2 for specifications.
Species | Stressors(s) | Effect on upstream event (circulating testosterone) | Effect on downstream event (AGD)1 | Reference
Rat | 2,3,7,8-Tetrachlorodibenzo-p-dioxin | LOAEL 1 µg/kg | LOAEL 1 µg/kg | (Mably TA et al., 1992)
Rat | Dicyclohexyl phthalate | LOAEL 100 mg/kg | LOAEL 20 mg/kg | (Aydoğan Ahbab M & Barlas N, 2015)
Rat | Diethylhexyl phthalate | LOAEL 750 mg/kg | LOAEL 750 mg/kg | (Borch J et al., 2004)
Rat | Diethylhexyl phthalate + Diethylhydroxylamine | LOAEL 750 + 400 mg/kg | LOAEL 750 + 400 mg/kg | (Borch J et al., 2004)
Rat | Di-n-hexyl phthalate | LOAEL 20 mg/kg | Short AGD at 20 and 500 mg/kg, but not 100 mg/kg | (Aydoğan Ahbab M & Barlas N, 2015)
Rat | Perfluorotridecanoic acid | LOAEL 1 mg/kg | LOAEL 10 mg/kg | (Li C et al., 2021)
Rat | Prochloraz | LOAEL 30 mg/kg | No effect NOAEL 30 mg/kg | (Vinggaard AM et al., 2005)
Rat | Prochloraz | LOAEL 50 mg/kg1 | LOAEL 50 mg/kg | (Laier P et al., 2006)
Rat | Zearalenone | LOAEL 10 mg/kg | LOAEL 5 mg/kg | (Pan P et al., 2020)
Rat | Mixture (prochloraz, deltamethrin, methiocarb, simazine, tribenuron) | LOAEL 20 mg/kg | No effect NOAEL 20 mg/kg | (Vinggaard AM et al., 2005)
1NOAEL and LOAEL were, when available, based on AGDi data. For some datasets, only AGD or AGD/bw were available, see appendix 2 for details on each dataset.
2No statistics available as samples were pooled for measurement of testosterone.
Supporting epidemiological evidence
No studies have shown a direct association between fetal circulating testosterone levels and AGD. A few epidemiologic studies can inform indirectly on the human evidence for this KER, and the current studies on this are conflicting.
As some phthalates are known to reduce testosterone production, an association between phthalate exposure and short AGD could support the KER in humans. A meta-analysis found an association between maternal urinary concentrations of some phthalate metabolites and short AGD (Zarean M et al., 2019). Moreover, in a Taiwan Maternal and Infant Cohort study, maternal urinary concentrations of some phthalate metabolites were also associated with a shorter AGD in male infants, although there was no association between cord blood testosterone levels and AGD, and the metabolites were not associated with lower cord blood testosterone levels, either (Lu et al., 2024). Another longitudinal mother-child cohort study did not find an association between AGD in adult men with maternal serum concentrations of phthalate metabolites during pregnancy (Henriksen LS et al., 2023).
One study related cord blood testosterone levels to AGD in infants boys and did not find associations between the two (Liu C et al., 2016).
In adult men, anogenital distance was significantly associated with serum testosterone levels (Eisenberg ML et al., 2012).
Dose concordance
The in vivo rat toxicity studies for this KER moderately supports dose concordance.
One study with the stressor perfluorotridecanoic acid showed dose concordance with the LOAEL for reduced serum testosterone being 1 mg/kg bw/day, while the LOAEL for short AGD was 10 mg/kg (Li C et al., 2021).
In another study with two doses of prochloraz, the LOAEL was the same (50 mg/kg) for decreased testosterone and short AGD (Laier P et al., 2006).
Finally, in two studies with dicyclohexyl phthalate and zearalenone, respectively, AGD was shortened at lower doses than testosterone was reduced (Aydoğan Ahbab M & Barlas N, 2015; Pan P et al., 2020), and these do therefore not support dose concordance. However, in both cases the testosterone levels tended to be lower in the non-significant doses as well, and the lack of effect could therefore be due to high variation in the testosterone measurements.
Temporal concordance
Overall, the empirical evidence supports temporal concordance between the events.
Mably TA et al., 1992 followed plasma testosterone levels in male rats after in utero exposure to 1 µg/kg 2, 3, 7, 8-Tetrachlrodibenzo-p-dioxin on GD15. From GD17-21, testosterone levels steadily decreased in both control and exposed males, but the overall levels in the exposed males were lower than in control males. After birth, the testosterone levels in exposed male increased to match values in control males. At PND1, 3, and 5, plasma levels were normal in exposed male rats, while their AGD were reduced at all days.
Five of the data sets also measure circulating testosterone prenatally (GD20 or GD21) and AGD postnatally (between PND0 and PND3), and three of these observe short AGD when testosterone is reduced during fetal life (Borch J et al., 2004; Laier P et al., 2006). In one of these studies, where diethylhexyl phthalate alone or diethylhexyl phthalate in combination with diethylhydroxylamine was administered from GD7-PND17, serum testosterone levels were decreased at GD21, but not at PND22 or PD90 (Borch J et al., 2004). Similarly, PND16 serum testosterone was not altered by perinatal (GD7-PND16) prochloraz exposure which reduced serum testosterone at GD21 and AGD at PND1 (Laier P et al., 2006).
Incidence concordance
The data does not inform incidence concordance.

Uncertainties and inconsistencies:
Two data sets, both from the same study (Vinggaard AM et al., 2005), showed no effect of decreased circulating testosterone levels on AGD, which may be due to too low doses of the stressors (prochloraz and a mixture). For two studies (Aydoğan Ahbab M & Barlas N, 2015; Pan P et al., 2020), the LOEAL was lower for the downstream event, short AGD, than the upstream event, reduced circulating testosterone. In both cases, lower doses of stressors tended to lower testosterone levels as well, and the inconsistency could therefore be due to high variance in testosterone measurements.
Another uncertainty is the AGD results in the study investigating di-n-hexyl phthalate exposure from GD6-19 in rats (Aydoğan Ahbab M & Barlas N, 2015). Three doses of the phthalate (20, 100, and 500 mg/kg bw/day) all reduced plasma testosterone levels, but only 20 and 500 mg/kg bw/day caused short AGD, when calculating the anogenital distance index (AGDi, AGD/bw1/3 ). When analyzing the direct AGD, all doses of di-n-hexyl phthalate decreased AGD. In contrast, when analyzing the relative AGD (AGD/bw), only the highest dose (500 mg/kg bw/day) decreased the AGD. This study thus identified different LOAELs for AGD, depending on if and how body weight was considered, posing an uncertainty on the results.

Known modulating factors:
There are no known modulating factors for this KER.

Time scale:
Testosterone is secreted from around GW8 in humans (GD16 in rats), marking the beginning of the masculinization programming window and programming of the perineal tissue. Depending on the species, the time scale for observing effects on tissue growth is days or weeks. In humans, sexual dimorphism of the AGD can be measured by GW11-13, reaching the full 2:1 male:female ratio in length at GW17-20 (Thankamony A et al., 2016).

Feedback loops:
There are no known feedback/feedforward loops for this KER.

Taxonomic applicability:
Taxonomic applicability
Male-specific development of the fetal perineum in male mammals is strongly influenced by androgen signaling. It is therefore biologically plausible that this KER is applicable to all mammals (Murashima et al., 2015). The empirical evidence in this KER provides strong support that reduced circulating testosterone levels in fetal life can cause short AGD in rats. The empirical evidence for this KER in humans is sparse and conflicting; however, given the known role of androgens in human male reproductive development, the KER is considered applicable to humans.
Sex applicability
The empirical evidence in this KER supports that reduced circulating testosterone in fetal life can cause reduced AGD in males. Females do have circulating testosterone, but in much lower concentrations than males (Vesper et al., 2015), and it is unlikely that further reduction can cause a short AGD in females (Schwartz CL et al., 2019). Of note is that ‘reduced AGD’ in males is not a reduction per se, but a failure to elongate in response to androgen action.
Life stage applicability
This KER is applicable to fetal life, as this is when the perineum is programmed by androgen hormones in males. The masculinization programming window is around gestational days (GD) 16-20 in rats, and suggested to be gestational weeks (GW) 8-14 in humans (Sharpe RM, 2020; Welsh M et al., 2014). Once programmed in fetal life, the AGD is believed to be relatively stable, but the perineum can in some cases be responsive to postnatal changes in androgen levels (Schwartz CL et al., 2019; Sharpe RM, 2020; Thankamony A et al., 2016). The empirical evidence in this KER supports the fetal life stage applicability.

References:
Aydoğan Ahbab M & Barlas N. (2015). Influence of in utero di-n-hexyl phthalate and dicyclohexyl phthalate on fetal testicular development in rats. Toxicology Letters, 233(2), 125–137. https://doi.org/10.1016/j.toxlet.2015.01.015
Borch J, Ladefoged O, Hass U, & Vinggaard AM. (2004). Steroidogenesis in fetal male rats is reduced by DEHP and DINP, but endocrine effects of DEHP are not modulated by DEHA in fetal, prepubertal and adult male rats. Reproductive Toxicology (Elmsford, N.Y.), 18(1), 53–61. https://doi.org/10.1016/j.reprotox.2003.10.011
Eisenberg ML, Jensen TK, Walters RC, Skakkebaek NE, & Lipshultz LI. (2012). The relationship between anogenital distance and reproductive hormone levels in adult men. The Journal of Urology, 187(2), 594–598. https://doi.org/10.1016/j.juro.2011.10.041
Henriksen LS, Frederiksen H, Jørgensen N, Juul A, Skakkebæk NE, Toppari J, Petersen JH, & Main KM. (2023). Maternal phthalate exposure during pregnancy and testis function of young adult sons. The Science of the Total Environment, 871, 161914. https://doi.org/10.1016/j.scitotenv.2023.161914
Holmer, M. L., Zilliacus, J., Draskau, M. K., Hlisníková, H., Beronius, A., & Svingen, T. (2024). Methodology for developing data-rich Key Event Relationships for Adverse Outcome Pathways exemplified by linking decreased androgen receptor activity with decreased anogenital distance. Reproductive Toxicology, 128, 108662. https://doi.org/10.1016/j.reprotox.2024.108662
Laier P, Metzdorff SB, Borch J, Hagen ML, Hass U, Christiansen S, Axelstad M, Kledal T, Dalgaard M, McKinnell C, Brokken LJ, & Vinggaard AM. (2006). Mechanisms of action underlying the antiandrogenic effects of the fungicide prochloraz. Toxicology and Applied Pharmacology, 213(2), 160–171. https://doi.org/10.1016/j.taap.2005.10.013
Li C, Zou C, Yan H, Li Z, Li Y, Pan P, Ma F, Yu Y, Wang Y, Wen Z, & Ge RS. (2021). Perfluorotridecanoic acid inhibits fetal Leydig cell differentiation after in utero exposure in rats via increasing oxidative stress and autophagy. Environmental Toxicology, 36(6), 1206–1216. https://doi.org/10.1002/tox.23119
Liu C, Xu X, Zhang Y, Li W, & Huo X. (2016). Associations between maternal phenolic exposure and cord sex hormones in male newborns. Human Reproduction (Oxford, England), 31(3), 648–656. https://doi.org/10.1093/humrep/dev327
Lu, C.-L., Wen, H.-J., Chen, M.-L., Sun, C.-W., Hsieh, C.-J., Wu, M.-T., Wang, S.-L., & TMICS study grp. (2024). Prenatal phthalate exposure and sex steroid hormones in newborns: Taiwan Maternal and Infant Cohort Study. PLOS ONE, 19(3). https://doi.org/10.1371/journal.pone.0297631
Mably TA, Moore RW, & Peterson RE. (1992). In utero and lactational exposure of male rats to 2,3,7,8-tetrachlorodibenzo-p-dioxin. 1. Effects on androgenic status. Toxicology and Applied Pharmacology, 114(1), 97–107. https://doi.org/10.1016/0041-008x(92)90101-w
Murashima, A., Kishigami, S., Thomson, A., & Yamada, G. (2015). Androgens and mammalian male reproductive tract development. Biochimica et Biophysica Acta (BBA) - Gene Regulatory Mechanisms, 1849(2), 163–170. https://doi.org/10.1016/j.bbagrm.2014.05.020
Pan P, Ma F, Wu K, Yu Y, Li Y, Li Z, Chen X, Huang T, Wang Y, & Ge RS. (2020). Maternal exposure to zearalenone in masculinization window affects the fetal Leydig cell development in rat male fetus. Environmental Pollution (Barking, Essex : 1987), 263, 114357. https://doi.org/10.1016/j.envpol.2020.114357
Schwartz CL, Christiansen S, Vinggaard AM, Axelstad M, Hass U, & Svingen T. (2019). Anogenital distance as a toxicological or clinical marker for fetal androgen action and risk for reproductive disorders. Archives of Toxicology, 93(2), 253–272. https://doi.org/10.1007/s00204-018-2350-5
Sharpe RM. (2020). Androgens and the masculinization programming window: Human-rodent differences. Biochemical Society Transactions, 48(4), 1725–1735. https://doi.org/10.1042/BST20200200
Thankamony A, Pasterski V, Ong KK, Acerini CL, & Hughes IA. (2016). Anogenital distance as a marker of androgen exposure in humans. Andrology, 4(4), 616–625. https://doi.org/10.1111/andr.12156
Trost, L. W., & Mulhall, J. P. (2016). Challenges in Testosterone Measurement, Data Interpretation, and Methodological Appraisal of Interventional Trials. The Journal of Sexual Medicine, 13(7), 1029–1046. https://doi.org/10.1016/j.jsxm.2016.04.068
Vesper, H. W., Wang, Y., Vidal, M., Botelho, J. C., & Caudill, S. P. (2015). Serum Total Testosterone Concentrations in the US Household Population from the NHANES 2011-2012 Study Population. Clinical Chemisty, 61(12), 1495–1504. https://doi.org/10.1373/clinchem.2015.245969
Vinggaard AM, Christiansen S, Laier P, Poulsen ME, Breinholt V, Jarfelt K, Jacobsen H, Dalgaard M, Nellemann C, & Hass U. (2005). Perinatal exposure to the fungicide prochloraz feminizes the male rat offspring. Toxicological Sciences : An Official Journal of the Society of Toxicology, 85(2), 886–897. https://doi.org/doi.org/10.1093/toxsci/kfi150
Welsh M, Suzuki H, & Yamada G. (2014). The masculinization programming window. Endocrine Development, 27, 17–27. https://doi.org/10.1159/000363609
Zarean M, Keikha M, Feizi A, Kazemitabaee M, & Kelishadi R. (2019). The role of exposure to phthalates in variations of anogenital distance: A systematic review and meta-analysis. Environmental Pollution (Barking, Essex : 1987), 247, 172–179. https://doi.org/10.1016/j.envpol.2019.01.026